Pathway figure: Triplet sensitized reaction of 2‐pyrone 1, showing selectivity for a dimerization pathway, rather than the desired internal [2+2] rearrangement
Paper: PMC6686974
